indole-3-acetate inactivation VIII (MetaCyc pathway; reactions matched in BKMS-react)

-  (EC 6.3): (indol-3-yl)acetate + L-alanine + ATP = H+ + (indol-3-yl)acetyl-L-alanine + AMP + diphosphate
   note: IAA-amino acid conjugates studied in Arabidopsis thaliana are formed through the action of GH3 family members that catalyze this reaction |CITS: [15659623]|. ; natural substrates
   ids: MetaCyc RXN-2944
-  (EC 6.3): (indol-3-yl)acetate + L-leucine + ATP = H+ + (indol-3-yl)acetyl-L-leucine + diphosphate + AMP
   note: IAA-amino acid conjugates studied in Arabidopsis thaliana are formed through the action of GH3 family members that catalyze this reaction |CITS: [15659623]|. ; natural substrates
   ids: MetaCyc RXN-2945
-  (EC 6.3): (indol-3-yl)acetate + L-aspartate + ATP = H+ + (indol-3-yl)acetyl-L-aspartate + AMP + diphosphate
   note: IAA-amino acid conjugates studied in Arabidopsis thaliana are formed through the action of GH3 family members that catalyze this reaction |CITS: [15659623]|.; natural substrates
   ids: MetaCyc RXN-2946
-  (EC 6.3): (indol-3-yl)acetate + L-glutamate + ATP = H+ + (indol-3-yl)acetyl-L-glutamate + AMP + diphosphate
   note: IAA-amino acid conjugates studied in Arabidopsis thaliana are formed through the action of GH3 family members that catalyze this reaction |CITS: [15659623]|. ; natural substrates
   ids: MetaCyc RXN-2947
-  (EC 6.3): (indol-3-yl)acetate + L-glutamine + ATP = H+ + (indol-3-yl)acetyl-L-glutamine + AMP + diphosphate
   note: IAA-amino acid conjugates studied in Arabidopsis thaliana are formed through the action of GH3 family members that catalyze this reaction |CITS: [15659623]|. ; natural substrates
   ids: MetaCyc RXN-2948
-  (EC 2.4.1): (indol-3-yl)acetate + glucosylated D-glucose acceptor = N-beta-D-glucosyl-(indol-3-yl)acetate + non glucosylated D-glucose acceptor
   note: This reaction may occur in rice (|FRAME: TAX-4530|) and Scots pine (|FRAME:TAX-3349|), but it has not been conclusively demonstrated |CITS:[17628621] [11154354]|. The potential in vivo source of glucose is not known, but UDP-glucose may act as the glucose donor.; natural substrates, generic
   ids: MetaCyc RXN-9076
-  (EC 6.3): (indol-3-yl)acetate + L-valine + ATP = H+ + (indol-3-yl)acetyl-L-valine + AMP + diphosphate
   note: This reaction has not been experimentally verified, but IAA-Val appears to be a precursor for the 6-OH-IAA-Val compound identified in Arabidopsis |CITS: [17548096]|. IAA-amino acid conjugates studied in Arabidopsis thaliana are formed through the action of GH3 family members that catalyze this reaction |CITS: [15659623]|. ; natural substrates
   ids: MetaCyc RXN-9083
-  (EC 6.3): (indol-3-yl)acetate + L-phenylalanine + ATP = H+ + (indol-3-yl)acetyl-L-phenylalanine + AMP + diphosphate
   note: This reaction has not been experimentally verified, but IAA-Phe appears to be a precursor for the 6-OH-IAA-Phe compound identified in Arabidopsis |CITS: [17548096]|. IAA-amino acid conjugates studied in Arabidopsis thaliana are formed through the action of GH3 family members that catalyze this reaction |CITS: [15659623]|. ; natural substrates
   ids: MetaCyc RXN-9084
-  (EC 2.4.1): (indol-3-yl)acetyl-L-aspartate + glucosylated D-glucose acceptor = N-beta-D-glucosyl-(indol-3-yl)acetyl-L-aspartate + non glucosylated D-glucose acceptor
   note: This reaction is based on a radiotracer study using deuterium-labeled IAA-Asp.|CITS: [17628621]| The in vivo source of glucose is not known, but UDP-glucose may act as the glucose donor.; natural substrates, generic
   ids: MetaCyc RXN-9074
-  (EC 2.4.1): (indol-3-yl)acetyl-L-glutamate + glucosylated D-glucose acceptor = N-(beta-D-glucosyl)-(indol-3-yl)acetyl-L-glutamate + non glucosylated D-glucose acceptor
   note: This reaction is based on a radiotracer study using deuterium-labeled IAA-Glu.|CITS: [17628621]| The in vivo source of glucose is not known, but UDP-glucose may act as the glucose donor.; natural substrates, generic
   ids: MetaCyc RXN-9075
-  (EC 3.5.1): N-beta-D-glucosyl-(indol-3-yl)acetyl-L-aspartate + H2O = N-beta-D-glucosyl-(indol-3-yl)acetate + L-aspartate
   note: This reaction may occur in rice (|FRAME: TAX-4530|), but it has not been conclusively demonstrated |CITS:[17628621]|.; natural substrates
   ids: MetaCyc RXN-9077
-  (EC 3.5.1): N-(beta-D-glucosyl)-(indol-3-yl)acetyl-L-glutamate + H2O = N-beta-D-glucosyl-(indol-3-yl)acetate + L-glutamate
   note: This reaction may occur in rice (|FRAME: TAX-4530|), but it has not been conclusively demonstrated |CITS:[17628621]|.; natural substrates
   ids: MetaCyc RXN-9078
Gene names in square brackets are Swiss-Prot proteins with that EC number.